ATP1A4
Organism: Homo sapiens
Identifier: Q13733
Protein name: Sodium/potassium-transporting ATPase subunit alpha-4

Regulation collected from pathway and interaction resources:
1. AR (Androgen receptor) regulates transcription of ATP1A4 [HTRIdb; PMID 20610535]

Intercellular roles and location: cell surface, extracellular, intracellular, plasma membrane, receptor, transmembrane, transporter